Pathway figure: Supportive therapy during COVID-19: The proposed mechanism of short-chain fatty acids to prevent cytokine storm and multi-organ failure
Paper: Supportive therapy during COVID-19: The proposed mechanism of short-chain fatty acids to prevent cytokine storm and multi-organ failure. M. Jardou, et al. Med Hypotheses. 2021 Sep;154:110661-110661. PMC8339546, F1
Candidate Homo sapiens genes, from OCR of the figure and alias matching: NFKB1, IL12A, IL12B, TNF, IL6, LINC00689, FOXP3, IL10, FGA, FGB, FGG, PLAT

Caption: The proposed mechanism of short-chain fatty acids to prevent cytokine storm and multi-organ failure. (1) SARS-CoV-2 enters and colonizes the host organism mainly through the airways. (2) Intestinal dysbiosis is found in patients with severe forms of COVID-19. Lymphocytopenia is also observed and SARS-CoV-2 inhibits regulatory T cells and leads to activation of the NF-κB signalling pathway which promotes the cytokine storm. (3) Supplementation with butyrate could help to limit the cytokine storm through the inhibition of the NF-κB pathway and promotion of anti-inflammatory M2 macrophages. Moreover, butyrate could restrain the thrombo-inflammation phenomenon by activating the t-PA. Created with Biorender.com.
